Organism: Homo sapiens
Source: CancerGeneCensus, tumour types somatic

Members (7):
ATIC, CARS1, CLTCL1, MSN, MYH9, RNF213, TPM4

Category: ALCL